Organism: Pseudomonas aeruginosa LESB58

Function
High affinity, high specificity proton-dependent sulfate transporter, which mediates sulfate uptake. Provides the sulfur source for the cysteine synthesis pathway.

Transport
Sulfate: Periplasmic Space => Cytosol; Hydrogen Ion: Periplasmic Space => Cytosol; transporter in Inner Membrane

Enzyme or complex: sulfate:H+ symporter (Sulfate transporter CysZ, cysZ, UniProt B7UY90)